Porphyrin and chlorophyll metabolism in Plasmodium cynomolgi strain B
Subsystem of iAM_Pc455, a genome-scale metabolic model of Plasmodium cynomolgi strain B. It holds 8 reactions and 5 genes.
The model file names no subsystems; reactions are grouped by the subsystem or pathway that their identifiers have in BiGG, VMH, KEGG or MetaCyc, so a group may be only a fragment of its pathway.

1. Heme O synthase  mitochondrial, EC 2.5.1.-
   Farnesyl diphosphate + H2O + Protoheme => Heme O + Diphosphate  (mitochondria)
   Genes: PCYB_102250

2. Heme O monooxygenase  mitochondrial
   Heme O + NADH + O2 => H2O + Heme A + NAD+  (mitochondria)
   Genes: PCYB_132390

3. Porphobilinogen synthase, EC 4.2.1.24
   2 5-Amino-4-oxopentanoate => 2 H2O + H+ + Porphobilinogen  (chloroplast)
   Genes: PCYB_127490

4. Porphobilinogen deaminase, EC 2.5.1.61, 4.3.1.8
   H2O + 4 Porphobilinogen => Hydroxymethylbilane + 4 Ammonium  (chloroplast)
   Genes: PCYB_131820

5. Uroporphyrinogen I synthase
   Hydroxymethylbilane => H2O + Uroporphyrinogen I  (chloroplast)

6. Uroporphyrinogen decarboxylase (uroporphyrinogen I), EC 4.1.1.37
   4 H+ + Uroporphyrinogen I => 4 CO2 + Coproporphyrinogen I  (chloroplast)
   Genes: PCYB_114920

7. Uroporphyrinogen III synthase, EC 4.2.1.75
   Hydroxymethylbilane => H2O + Uroporphyrinogen III  (chloroplast)
   Genes: PCYB_131820

8. Uroporphyrinogen decarboxylase (uroporphyrinogen III), EC 4.1.1.37
   4 H+ + Uroporphyrinogen III => 4 CO2 + Coproporphyrinogen III  (chloroplast)
   Genes: PCYB_114920

Genes: PCYB_131820, PCYB_114920, PCYB_132390, PCYB_102250, PCYB_127490